AT1G20130, anther-specific proline-rich protein APG (Arabidopsis thaliana)
============================================================

Lipid-related gene in the LIPID MAPS Proteome Database (LMP009858). Gene ID 838602. UniProt F4HSP7, P40602.

Synonyms: T20H2.9; T20H2_9
GO function: lipase activity (IEA); structural constituent of cell wall (IEA)
GO process: lipid metabolic process (IEA)
Domains: Lipase, GDSL; Lipase, GDSL, active site; Pistil_extensin